EC 1.3.99.8: 2-furoyl-CoA dehydrogenase

Reaction catalysed:
- 2-furoyl-CoA + A + H2O = 5-hydroxy-2-furoyl-CoA + AH2 + H(+)
Other names: furoyl-CoA hydroxylase
Comments:
- The oxygen atom of the -OH produced is derived from water, not O2.
- The actual oxidative step is probably dehydrogenation of a hydrated form -CHOH-CH2- to -C(OH)=CH-, which tautomerizes non-enzymically to -CO-CH2-, giving (5-oxo-4,5-dihydro-2-furoyl)-CoA.
- Methylene blue, nitro blue tetrazolium and a membrane fraction from Pseudomonas putida can act as acceptors.
Class: Oxidoreductases (EC 1.-.-.-) > Acting on the CH-CH group of donors (EC 1.3.-.-) > With other acceptors (EC 1.3.99.-)
Rhea reactions: 2-furoyl-CoA + A + H2O = 5-hydroxy-2-furoyl-CoA + AH2 + H(+) (RHEA:21480)
